EC 1.1.1.438: cis-4-hydroxycyclohexanecarboxylate dehydrogenase

Class: Oxidoreductases (EC 1.-.-.-) > Acting on the CH-OH group of donors (EC 1.1.-.-) > With NAD(+) or NADP(+) as acceptor (EC 1.1.1.-)
Reaction catalysed:
- cis-4-hydroxycyclohexane-1-carboxylate + NAD(+) = 4-oxocyclohexane-1-carboxylate + NADH + H(+)
Rhea reactions: cis-4-hydroxycyclohexane-1-carboxylate + NAD(+) = 4-oxocyclohexane-1-carboxylate + NADH + H(+) (RHEA:79147)
Comments:
- The enzyme from Corynebacterium cyclohexanicum is highly specific for the cis-4-hydroxy derivative. cf. EC 1.1.1.226.

Swiss-Prot proteins (1 in 1 organisms):
- Sinomonas cyclohexanicum (Corynebacterium cyclohexanicum): chcB2 (P0DXE1)
